Reaction: 2-Oxobutyrate + Leucine <-> Aminobutyrate + Ketoacid (SABIO-RK)
MetaNetX Reaction: MNXR133121

Aedes aegypti: kynurenine---oxoglutarate transaminase (EC 2.6.1.7), KAT (Q95VY4). Source: Cysteine and keto acids modulate mosquito kynurenine aminotransferase catalyzed kynurenic acid production (PMID 15556614).
  Leucine + 2-Oxobutyrate => Aminobutyrate + Ketoacid; rate law Michaelis-Menten; recombinant; pH 8.5, 45 °C; concentration(unknown compound) 0.04 mg/ml, concentration(Leucine) 0.0004 to 0.1 M, kcat/Km(Leucine) 366.7 M^-1 s^-1, concentration(2-Oxobutyrate) 0.01 M, kcat 12.63 ± 1.033 s^-1, Km(Leucine) 0.0345 ± 0.0075 M